2-Deoxy-alpha-D-glucoside
KEGG compound C03573

Properties
  Formula: C6H11O5R

Reactions
  2-Deoxy-alpha-D-glucoside + H2O <=> Alcohol + 2-Deoxy-D-glucose (R02588, EC 3.2.1.112)

Comment
  Generic compound in reaction hierarchy

Cross-references
  PubChem: 6365
  ChEBI: 37449
